Review of the Current State of Magnetic Force Microscopy to Unravel the Magnetic Properties of Nanomaterials Applied in Biological Systems and Future Directions for Quantum Technologies
A Review of the Current State of Magnetic Force Microscopy to Unravel the Magnetic Properties of Nanomaterials Applied in Biological Systems and Future Directions for Quantum Technologies. Robert Winkler, et al. Nanomaterials (Basel). 2023 Sep;13(18):2585. PMC10536909, F4

The Arabidopsis cryptochrome photocycle. This figure represents a composite consistent with published data. In the dark, cryptochromes are in the inactive state (C-terminal domain folded against the protein, flavin in the oxidized redox state). Upon illumination with blue light (wavelengths below 500 nm), flavin undergoes photoreduction to the FADH° redox form (rate constant k1) by forward electron transfer via the Trp triad pathway []. This event triggers conformational change and unfolding of the C-terminal domain to give the activated form of the receptor, which is thereby accessible for signaling partner binding. Subsequent illumination of FADH° with an additional photon of either blue or green light (wavelengths below 600 nm) can induce further reduction to the (FADH−) inactive redox form (k2), although at much lower efficiency than k1. Reoxidation to the resting (FADox) state from FADH° occurs spontaneously in the presence of molecular oxygen, with a rate constant (k1b) of several minutes, and is accompanied by the formation of ROS and H2O2. More rapid reoxidation occurs from the FADH− redox form to FADox by an alternate pathway involving formation of transient oxygen and flavin radical intermediates [,]. Changes in rate constants k2b and k1b would explain the change in biological activity under applied magnetic field conditions. Reprinted with permission from []. Copyright 2016, Elsevier.
